# The Mitochondrial tRNA Import Complex (M-RIC) Family (Formerly 9.C.8) (TC 2.A.91)

Transporter Classification Database family. Class 2: Electrochemical Potential-driven Transporters; subclass 2.A: Porters (uniporters, symporters, antiporters).

Translocation of tRNAs across mitochondrial membranes is a receptor-mediated active transport process dependent on the pmf (Bhattacharyya and Adhya, 2004). A large tRNA import complex from the inner membrane of Leishmania mitochondria catalyzes translocation into mitochondria and phospholipid vesicles. When tRNA binds to its receptor, activation of the complex leads to opening of the import channel (Goswami et al., 2006). Two tRNA-binding proteins that are parts of the channel have been isolated (Bhattacharyya and Adhya, 2004). These proteins are described by Chatterjee et al. (2006) and Goswami and Adhya (2006). Mahata et al. (2006) showed that human mitochondria also take up cytosolic tRNAs.

The RNA import complex (RIC) from the mitochondrion of the kinetoplastid protozoan Leishmania tropica contains two subunits that directly bind to import signals on two distinct subsets of tRNA and interact with each other allosterically. A third subunit, RIC9, has intrinsic affinity for both types of tRNA and is essential for import in vivo. Antibody against RIC9 inhibits the import of both types of tRNA into mitoplasts in vitro, but failed to inhibit the binding of these tRNAs to their respective receptors, indicating that RIC9 acts in a subsequent step. tRNA is transferred from its cognate receptor to RIC9, followed by translocation across the membrane and release as free tRNA in the inner compartment. Transfer required ATP. tRNA movements were sensitive to uncouplers and inhibitors, suggesting distinct roles of the electrical and chemical components of the proton motive force generated by vectorial proton translocation accompanying ATP hydrolysis. RIC9 was shown to make stable contacts with RIC8A, a tRNA receptor, and RIC6, a membrane-embedded component. The results have implications for the mehanism of tRNA import.

The reaction catalyzed by M-RIC is:

tRNAcytoplasm tRNAmitochondrial matrix